beta-Alanine metabolism in Corynebacterium striatum
Subsystem of iCstr1116FB23 (BioModels MODEL2304270004), a genome-scale metabolic model of Corynebacterium striatum. It holds 3 reactions and 7 genes.

1. Aminobutyraldehyde dehydrogenase, EC 1.2.1.-, 1.2.1.19, 1.2.1.3
   4-Aminobutanal + H2O + NAD+ → 4-Aminobutanoate + 2 H+ + NADH  (default)
   Genes: I6I73_08100 or I6I73_09120

2. Malonyl-CoA Decarboxylase cytoplasmic, EC 4.1.1.9
   H+ + Malonyl CoA → Acetyl-CoA + CO2  (default)
   Genes: I6I73_08855 and I6I73_04760 and I6I73_04805

3. Pantothenate synthase, EC 6.3.2.1
   Beta-Alanine + ATP + (R)-Pantoate → AMP + H+ + (R)-Pantothenate + Diphosphate  (default)
   Genes: I6I73_09505 or I6I73_10650

Genes: I6I73_08100, I6I73_09120, I6I73_08855, I6I73_04760, I6I73_04805, I6I73_09505, I6I73_10650